Pathway figure: Cryo-EM: A new dawn in thyroid biology
Paper: Cryo-EM: A new dawn in thyroid biology. Francesca Coscia, et al. Mol Cell Endocrinol. 2021 Jul 1;531:111309. PMC8316605, F1
Text mining of the figure suggests these Homo sapiens genes: TSHR, TG, TAM

Caption: Schematic overview of the thyroid hormone cycle. a) Thyroid-pituitary axis and general thyroid hormone pathway in vertebrates. TSH: thyroid-stimulating hormone, TSHR: TSH receptor, TG: thyroglobulin, T4: 3,5,3′,5′-tetraiodo-L-thyronine, T3: 3,5,3′-triiodo-L-thyronine, THR: thyroid hormone receptors, rT3: 3,3′,5′-triiodo-L-thyronine, T2: 3,3′-diiodo-L-thyronine, TAM: thyronamine derivatives. b) Molecular structure of the thyroid hormones (TH): T4, T3, rT3 and T2.
